Curated chemical-gene interactions, Comparative Toxicogenomics Database
Organism: Danio rerio

The compound results in increased expression of mRNA:
- hmox1a, tp53 (PMID 39402722)

Interactions in context:
- [Arsenic Trioxide co-treated with the compound] results in decreased expression of APEX1 mRNA (PMID 39402722)
- [Arsenic Trioxide co-treated with the compound] results in increased expression of BAXA mRNA (PMID 39402722)
- [Arsenic Trioxide co-treated with the compound] results in decreased expression of BCL2A mRNA (PMID 39402722)
- [Arsenic Trioxide co-treated with the compound] results in decreased expression of BRCA2 mRNA (PMID 39402722)
- [Arsenic Trioxide co-treated with the compound] results in increased expression of CASP3A mRNA (PMID 39402722)
- [Arsenic Trioxide co-treated with the compound] results in increased expression of CASP9 mRNA (PMID 39402722)
- [Arsenic Trioxide results in increased abundance of Arsenic] affects the reaction [[the compound results in increased abundance of Chromium] which affects the activity of CAT protein] (PMID 38402821)
- [the compound results in increased abundance of Chromium] affects the reaction [[Arsenic Trioxide results in increased abundance of Arsenic] which affects the activity of CAT protein] (PMID 38402821)
- [the compound results in increased abundance of Chromium] which affects the activity of CAT protein (PMID 38402821)
- [Arsenic Trioxide co-treated with the compound] results in decreased expression of CREB1A mRNA (PMID 39402722)
- [Arsenic Trioxide results in increased abundance of Arsenic] affects the reaction [[the compound results in increased abundance of Chromium] which results in decreased expression of CYP1A mRNA] (PMID 38402821)
- [the compound results in increased abundance of Chromium] affects the reaction [[Arsenic Trioxide results in increased abundance of Arsenic] which results in decreased expression of CYP1A mRNA] (PMID 38402821)
- [the compound results in increased abundance of Chromium] which results in decreased expression of CYP1A mRNA (PMID 38402821)
- [Arsenic Trioxide results in increased abundance of Arsenic] affects the reaction [[the compound results in increased abundance of Chromium] which affects the expression of HMOX1A mRNA] (PMID 38402821)
- [the compound results in increased abundance of Chromium] affects the reaction [[Arsenic Trioxide results in increased abundance of Arsenic] which results in increased expression of HMOX1A mRNA] (PMID 38402821)
- [the compound results in increased abundance of Chromium] which affects the expression of HMOX1A mRNA (PMID 38402821)
- [Arsenic Trioxide results in increased abundance of Arsenic] affects the reaction [[the compound results in increased abundance of Chromium] which results in decreased expression of KEAP1A mRNA] (PMID 38402821)
- the compound inhibits the reaction [Arsenic Trioxide results in decreased expression of KEAP1A mRNA] (PMID 39402722)
- [the compound results in increased abundance of Chromium] affects the reaction [[Arsenic Trioxide results in increased abundance of Arsenic] which results in decreased expression of KEAP1A mRNA] (PMID 38402821)
- [the compound results in increased abundance of Chromium] which results in decreased expression of KEAP1A mRNA (PMID 38402821)
- [Arsenic Trioxide co-treated with the compound] results in increased expression of NFE2L2A mRNA (PMID 39402722)
- [Arsenic Trioxide co-treated with the compound] results in increased expression of NFE2L2A protein (PMID 39402722)
- [Arsenic Trioxide results in increased abundance of Arsenic] promotes the reaction [[the compound results in increased abundance of Chromium] which results in increased expression of NFE2L2A mRNA] (PMID 38402821)
- [the compound results in increased abundance of Chromium] promotes the reaction [[Arsenic Trioxide results in increased abundance of Arsenic] which results in increased expression of NFE2L2A mRNA] (PMID 38402821)
- [the compound results in increased abundance of Chromium] which results in increased expression of NFE2L2A mRNA (PMID 38402821)
- [Arsenic Trioxide co-treated with the compound] results in increased expression of NQO1 mRNA (PMID 39402722)
- [Arsenic Trioxide results in increased abundance of Arsenic] affects the reaction [[the compound results in increased abundance of Chromium] which results in increased expression of NQO1 mRNA] (PMID 38402821)
- [the compound results in increased abundance of Chromium] affects the reaction [[Arsenic Trioxide results in increased abundance of Arsenic] which results in increased expression of NQO1 mRNA] (PMID 38402821)
- [[the compound results in increased abundance of Chromium] co-treated with [Arsenic Trioxide results in increased abundance of Arsenic]] results in increased expression of NQO1 protein (PMID 38402821)
- [the compound results in increased abundance of Chromium] which results in increased expression of NQO1 mRNA (PMID 38402821)
- [the compound results in increased abundance of Chromium] which results in increased expression of NQO1 protein (PMID 38402821)
- [Arsenic Trioxide co-treated with the compound] results in increased expression of OGG1 mRNA (PMID 39402722)
- the compound inhibits the reaction [Arsenic Trioxide results in decreased expression of OGG1 mRNA] (PMID 39402722)
- the compound inhibits the reaction [Arsenic Trioxide results in decreased expression of POLB mRNA] (PMID 39402722)
- [Arsenic Trioxide results in increased abundance of Arsenic] affects the reaction [[the compound results in increased abundance of Chromium] which results in increased expression of SOD2 mRNA] (PMID 38402821)
- [the compound results in increased abundance of Chromium] affects the reaction [[Arsenic Trioxide results in increased abundance of Arsenic] which results in increased expression of SOD2 mRNA] (PMID 38402821)
- [the compound results in increased abundance of Chromium] which results in increased expression of SOD2 mRNA (PMID 38402821)
- Arsenic Trioxide promotes the reaction [the compound results in increased expression of TP53 mRNA] (PMID 39402722)

Effects on cell and tissue processes:
- [[the compound results in increased abundance of Chromium] co-treated with [Arsenic Trioxide results in increased abundance of Arsenic]] results in increased apoptotic chromosome condensation, in Liver (PMID 38402821)
- [the compound results in increased abundance of Chromium] which results in increased apoptotic chromosome condensation, in Liver (PMID 38402821)
- [Arsenic Trioxide results in increased abundance of Arsenic] affects the reaction [[[the compound results in increased abundance of Chromium] which affects catalase activity] which affects the activity of CAT protein], in Liver (PMID 38402821)
- [the compound results in increased abundance of Chromium] affects the reaction [[[Arsenic Trioxide results in increased abundance of Arsenic] which affects catalase activity] which affects the activity of CAT protein], in Liver (PMID 38402821)
- [the compound results in increased abundance of Chromium] which affects catalase activity, in Liver (PMID 38402821)
- [[the compound results in increased abundance of Chromium] which affects catalase activity] which affects the activity of CAT protein, in Liver (PMID 38402821)
- [the compound results in increased abundance of Chromium] affects the reaction [[[Arsenic Trioxide results in increased abundance of Arsenic] which affects glutathione metabolic process] which results in increased abundance of Glutathione], in Liver (PMID 38402821)
- [the compound results in increased abundance of Chromium] which affects glutathione metabolic process, in Liver (PMID 38402821)
- [[the compound results in increased abundance of Chromium] which affects glutathione metabolic process] which affects the abundance of Glutathione, in Liver (PMID 38402821)
- [[the compound results in increased abundance of Chromium] co-treated with [Arsenic Trioxide results in increased abundance of Arsenic]] results in increased leukocyte migration involved in inflammatory response, in Liver (PMID 38402821)
- [Arsenic Trioxide results in increased abundance of Arsenic] promotes the reaction [[[the compound results in increased abundance of Chromium] which results in increased lipid oxidation] which results in increased abundance of Malondialdehyde], in Liver (PMID 38402821)
- [[the compound results in increased abundance of Chromium] co-treated with [Arsenic Trioxide results in increased abundance of Arsenic]] results in increased lipid oxidation, in Liver (PMID 38402821)
- [[[the compound results in increased abundance of Chromium] co-treated with [Arsenic Trioxide results in increased abundance of Arsenic]] results in increased lipid oxidation] which results in increased abundance of Malondialdehyde, in Liver (PMID 38402821)
- [the compound results in increased abundance of Chromium] promotes the reaction [[[Arsenic Trioxide results in increased abundance of Arsenic] which results in increased lipid oxidation] which results in increased abundance of Malondialdehyde], in Liver (PMID 38402821)
- [the compound results in increased abundance of Chromium] which results in increased lipid oxidation, in Liver (PMID 38402821)
- [[the compound results in increased abundance of Chromium] which results in increased lipid oxidation] which results in increased abundance of Malondialdehyde, in Liver (PMID 38402821)
- [[the compound results in increased abundance of Chromium] co-treated with [Arsenic Trioxide results in increased abundance of Arsenic]] results in increased necrotic cell death, in Liver (PMID 38402821)
- [the compound results in increased abundance of Chromium] which results in increased necrotic cell death, in Liver (PMID 38402821)
- [Arsenic Trioxide co-treated with the compound] results in increased negative regulation of catalase activity, in Kidney (PMID 39402722)
- [Arsenic Trioxide co-treated with the compound] results in increased positive regulation of glutathione biosynthetic process, in Kidney (PMID 39402722)
- [Arsenic Trioxide co-treated with the compound] results in increased positive regulation of lipid catabolic process, in Kidney (PMID 39402722)
- [Arsenic Trioxide co-treated with the compound] results in increased positive regulation of reactive oxygen species biosynthetic process, in Kidney (PMID 39402722)
- [Arsenic Trioxide results in increased abundance of Arsenic] promotes the reaction [[[the compound results in increased abundance of Chromium] which results in increased reactive oxygen species metabolic process] which results in increased abundance of Reactive Oxygen Species], in Liver (PMID 38402821)
- [the compound results in increased abundance of Chromium] promotes the reaction [[[Arsenic Trioxide results in increased abundance of Arsenic] which results in increased reactive oxygen species metabolic process] which results in increased abundance of Reactive Oxygen Species], in Liver (PMID 38402821)
- [the compound results in increased abundance of Chromium] which results in increased reactive oxygen species metabolic process, in Liver (PMID 38402821)
- [[the compound results in increased abundance of Chromium] which results in increased reactive oxygen species metabolic process] which results in increased abundance of Reactive Oxygen Species, in Liver (PMID 38402821)
- [[the compound results in increased abundance of Chromium] co-treated with [Arsenic Trioxide results in increased abundance of Arsenic]] affects regulation of cell size, in Liver (PMID 38402821)
- [the compound results in increased abundance of Chromium] which affects regulation of cell size, in Liver (PMID 38402821)

Compound: potassium chromate(VI) (MeSH C027373)
